Quinuclidinyl Benzilate
Sus scrofa, Comparative Toxicogenomics Database, MeSH D011813

Quinuclidinyl Benzilate binds to protein:
- CHRM1, CHRM2, CHRM3, CHRM4 (PMID 8744975)

Interactions in context:
- Pirenzepine inhibits the reaction [Quinuclidinyl Benzilate binds to CHRM1 protein] (PMID 8744975)
- methoctramine inhibits the reaction [Quinuclidinyl Benzilate binds to CHRM2 protein] (PMID 8744975)
- otenzepad inhibits the reaction [Quinuclidinyl Benzilate binds to CHRM2 protein] (PMID 8744975)
- hexahydrosiladifenidol inhibits the reaction [Quinuclidinyl Benzilate binds to CHRM3 protein] (PMID 8744975)
- himbacine inhibits the reaction [Quinuclidinyl Benzilate binds to CHRM4 protein] (PMID 8744975)
- Tropicamide inhibits the reaction [Quinuclidinyl Benzilate binds to CHRM4 protein] (PMID 8744975)
